Ortholog: nitrogen fixation protein NifT
KEGG ortholog K02593
Symbol: nifT

## Functional classification
* KEGG Orthology (KO) > Not Included in Pathway or Brite > Unclassified: metabolism > Energy metabolism
